trypanothione synthase
EC 6.3.1.9
Class: Ligases > Forming carbon-nitrogen bonds > Acid-D-ammonia (or amine) ligases (amide synthases)
Systematic name: spermidine/glutathionylspermidine:glutathione ligase (ADP-forming)
Also called: glutathionylspermidine:glutathione ligase (ADP-forming)

Reaction:
(1) glutathione + spermidine + ATP = glutathionylspermidine + ADP + phosphate
(2) glutathione + glutathionylspermidine + ATP = N1,N8-bis(glutathionyl)spermidine + ADP + phosphate

Reactions in KEGG:
ATP + Glutathione + Spermidine <=> ADP + Orthophosphate + Glutathionylspermidine (R01917)
ATP + Glutathione + Spermine <=> ADP + Orthophosphate + Glutathionylspermine (R08352)
ATP + Glutathione + Glutathionylspermine <=> ADP + Orthophosphate + Bis(glutathionyl)spermine (R08353)
ATP + Glutathione + Aminopropylcadaverine <=> ADP + Orthophosphate + Glutathionylaminopropylcadaverine (R08354)
ATP + Glutathione + Glutathionylaminopropylcadaverine <=> ADP + Orthophosphate + Homotrypanothione (R08355)
ATP + Glutathionylspermidine + Glutathione <=> ADP + Orthophosphate + Trypanothione (R03822)

Substrates:
glutathione; spermidine; ATP; glutathionylspermidine

Products:
glutathionylspermidine; ADP; phosphate; N1,N8-bis(glutathionyl)spermidine

Pathways:
Glutathione metabolism (map00480)
Metabolic pathways (map01100)

Comment:
The enzyme, characterized from several trypanosomatids (e.g. Trypanosoma cruzi) catalyses two subsequent reactions, leading to production of trypanothione from glutathione and spermidine. Some trypanosomatids (e.g. Crithidia species and some Leishmania species) also contain an enzyme that only carries out the first reaction (cf. EC 6.3.1.8, glutathionylspermidine synthase). The enzyme is bifunctional, and also catalyses the hydrolysis of glutathionylspermidine and trypanothione (cf. EC 3.5.1.78, glutathionylspermidine amidase).

Orthologs:
trypanothione synthetase/amidase (TRYS, K01833)

History:
EC 6.3.1.9 created 1999, modified 2014

References:
Smith K et al. Purification of glutathionylspermidine and trypanothione synthetases from Crithidia fasciculata. Protein Sci 1:874-83 (1992) PMID:1304372
Oza SL et al. A single enzyme catalyses formation of Trypanothione from glutathione and spermidine in Trypanosoma cruzi. J Biol Chem 277:35853-61 (2002) PMID:12121990
Comini M et al. Trypanothione synthesis in crithidia revisited. J Biol Chem 280:6850-60 (2005) PMID:15537651
Oza SL et al. Trypanothione biosynthesis in Leishmania major. Mol Biochem Parasitol 139:107-16 (2005) PMID:15610825
Fyfe PK et al. Leishmania trypanothione synthetase-amidase structure reveals a basis for regulation of conflicting synthetic and hydrolytic activities. J Biol Chem 283:17672-80 (2008) PMID:18420578
